MNXR198243: reaction in the MetaNetX namespace

Reaction: UDP (MNXM1102128) + pelargonidin 3-O-(6-O-[(E)-caffeoyl]-beta-D-glucoside) 5-O-beta-D-glucoside (MNXM1371428) + 2 H(+) (MNXM1) = UDP-alpha-D-glucose (MNXM1364019) + Pelargonidin 3-O-(6-caffeoyl-beta-D-glucoside) (MNXM1368950)
Mass and charge balanced.
Compounds:
- UDP (MNXM1102128; chebi:58223), C9H11N2O12P2, charge -3, SMILES O=C1C=CN([C@@H]2O[C@H](COP(=O)([O-])OP(=O)([O-])[O-])[C@@H](O)[C@H]2O)C(=O)N1
- pelargonidin 3-O-(6-O-[(E)-caffeoyl]-beta-D-glucoside) 5-O-beta-D-glucoside (MNXM1371428; chebi:58640), C36H36O18, charge 0, SMILES O=C(/C=C/C1=CC(O)=C(O)C=C1)OC[C@H]1O[C@@H](OC2=CC3=C(O[C@@H]4O[C@H](CO)[C@@H](O)[C@H](O)[C@H]4O)C=C([O-])C=C3[O+]=C2C2=CC=C(O)C=C2)[C@H](O)[C@@H](O)[C@@H]1O
- H(+) (MNXM1; mnx:PROTON), H, charge 1, SMILES [H+]
- UDP-alpha-D-glucose (MNXM1364019; chebi:58885), C15H22N2O17P2, charge -2, SMILES O=C1C=CN([C@@H]2O[C@H](COP(=O)([O-])OP(=O)([O-])O[C@H]3O[C@H](CO)[C@@H](O)[C@H](O)[C@H]3O)[C@@H](O)[C@H]2O)C(=O)N1
- Pelargonidin 3-O-(6-caffeoyl-beta-D-glucoside) (MNXM1368950; chebi:80433), C30H27O13, charge 1, SMILES O=C(/C=C/C1=CC=C(O)C(O)=C1)OC[C@H]1O[C@@H](OC2=CC3=C(O)C=C(O)C=C3[O+]=C2C2=CC=C(O)C=C2)[C@H](O)[C@@H](O)[C@@H]1O
EC numbers: 2.4.1; 2.4.1.-

The same reaction in each source database:
- KEGG R07875: Pelargonidin 3-O-(6-caffeoyl-beta-D-glucoside) + UDP-glucose <=> Pelargonidin 3-O-(6-caffeoyl-beta-D-glucoside) 5-O-beta-D-glucoside + UDP
- MetaCyc RXN-8140: UDP-alpha-D-glucose + pelargonidin 3-O-beta-D-caffeoylglucoside => bisdemalonylsalvianin + UDP
